pyrimidine deoxyribonucleotide phosphorylation

Source: MetaCyc pathway diagram

Processes:
1. ATP + dCMP => dCDP + ADP
   catalysed by: UMP/CMP kinase; Cmk
2. dCDP + ATP => dCTP + ADP
   catalysed by: AT4G09320; Adk; Ndk; nucleoside diphosphate kinase (NDK A, NDK B); nucleoside diphosphate kinase
3. ATP + dTMP => ADP + dTDP
   catalysed by: YJR057W; thymidylate kinase; TMPK (needs or is activated by Mg2+) (inhibited by 3'-azido-3'-deoxythymidine 5'-phosphate); AT5G59440; Tmk (needs or is activated by Mg2+) (inhibited by dCTP, ATP, 5-iodo-2'-dUMP, ammonium, Na+, dTTP, dUMP, K+)
4. dTDP + ATP => dTTP + ADP
   catalysed by: Ndk; AT4G09320; nucleoside diphosphate kinase (NDK A, NDK B); Adk; nucleoside diphosphate kinase

Identifier: PWY-7197
